SNRPD3
Organism: Homo sapiens
Identifier: P62318
Protein name: Small nuclear ribonucleoprotein Sm D3

Regulation collected from pathway and interaction resources:
- Signalling regulators without a cited paper, each activates SNRPD3: AAAS, NUP153, NUP155, NUP188, NUP205, NUP210, NUP214, NUP35, NUP42, NUP43, NUP50, NUP85, NUP88, NUP93, NUP98, POM121, RAE1, RANBP2, SEH1L, SRSF2, TPR, U2AF1, U2AF2 [Wang]
- MYC (Myc proto-oncogene protein) induces transcription of SNRPD3 [RegNetwork, TFactS, TRED, DoRothEA confidence A; PMID 11085504]
- Binding partners, no direction known: CLNS1A [HINT, HuRI, IntAct, Lit-BM-17; PMID 11713266, 18984161, 19520849, 33961781, 35271311, 21988832, 22365833, 32296183]; GEMIN5 [HINT, HPRD, SPIKE; PMID 11714716, 26496610, 33961781, 17145710]; GEMIN6 [DIP, HPRD; PMID 15939020, 11748230]; LSM3 [HPRD, HuRI, IntAct, Lit-BM-17, SPIKE; PMID 15231747, 22365833, 32296183, 17145710]; LSM7 [HPRD, IntAct, Lit-BM-17, SPIKE; PMID 15231747, 21988832, 22365833, 17145710]; PRMT5 [HINT, HPRD; PMID 11713266, 33961781]; SMN1 [HINT, HPRD; PMID 10556282, 10851237, 11135666, 9323129]; SNRNP70 [HINT, Wang; PMID 19325628, 25555158, 26828962, 30975767, 33446560, 33961781, 38196034, 38778104]; SNRPA [HINT, Wang; PMID 33961781, 35271311]; SNRPA1 [HINT, Wang; PMID 28502770, 29301961, 29360106, 30315277, 30728453, 33961781, 35705093, 37165190, 38658629]; SNRPB [BioGRID, HINT, HPRD, IntAct, Lit-BM-17, Wang; PMID 34768043, 10025403, 10322216, 19325628, 21113136, 21516107, 25555158, 26912367, 28076346, 28502770, 28781166, 29301961, 29360106, 29361316, 30315277, 30705154, 30728453, 30975767, 32029631, 32494006, 33007253, 33243851, 33446560, 33509932, 33961781, 35271311, 35705093, 36797247, 36867703, 37165190, 37248947, 38196034, 38467876, 38467877, 38484052, 38658629, 38778104, 22365833, 18984161]; SNRPB2 [HINT, Wang; PMID 30705154, 30975767, 33961781]; SNRPC [HINT, Wang; PMID 19325628, 25555158, 30975767, 33961781, 35271311, 38196034]; SNRPD2 [HINT, Wang; PMID 33961781, 35271311]; SNRPE [HINT, HPRD, Wang; PMID 21516107, 25555158, 28502770, 29301961, 30705154, 30975767, 32029631, 33446560, 33961781, 35705093, 38196034, 38778104, 9417867]; SNRPF [HINT, Wang; PMID 33961781, 35271311]; SNRPG [HINT, HPRD, SPIKE, Wang; PMID 19325628, 21113136, 21516107, 25555158, 26912367, 28076346, 28502770, 28781166, 29301961, 29360106, 29361316, 30315277, 30705154, 30728453, 30975767, 32029631, 32494006, 33007253, 33243851, 33446560, 33509932, 33961781, 35705093, 36797247, 36867703, 37165190, 38196034, 38467876, 38467877, 38484052, 38658629, 38778104, 9417867]; SNRPN [HINT, Wang; PMID 33961781, 9417867]; STRAP [HPRD, SPIKE; PMID 15848170]; WDR77 [HINT, HPRD; PMID 11756452, 33961781]

Intercellular roles and location: intracellular